Outer capsid protein VP4 (UniProt Q9WAK4, HMDBP14274); also called Hemagglutinin

Organism: Human rotavirus serotype 1 / strain MO
Specific function: Spike-forming protein that mediates virion attachment to the host epithelial cell receptors and plays a major role in cell penetration, determination of host range restriction and virulence. Rotavirus attachment and entry into the host cell probably involves multiple sequential contacts between the outer capsid proteins VP4 and VP7, and the cell receptors. It is subsequently lost, together with VP7, following virus entry into the host cell. Following entry into the host cell, low intracellular or intravesicular Ca(2+) concentration probably causes the calcium-stabilized VP7 trimers to dissociate from the virion. This step is probably necessary for the membrane-disrupting entry step and the release of VP4, which is locked onto the virion by VP7. During the virus exit from the host cell, VP4 seems to be required to target the newly formed virions to the host cell lipid rafts.Forms the spike 'foot' and 'body' and acts as a membrane permeabilization protein that mediates release of viral particles from endosomal compartments into the cytoplasm. During entry, the part of VP5* that protrudes from the virus folds back on itself and reorganizes from a local dimer to a trimer. This reorganization may be linked to membrane penetration by exposing VP5* hydrophobic region. In integrin-dependent strains, VP5* targets the integrin heterodimer ITGA2/ITGB1 for cell attachment.Forms the head of the spikes and mediates the recognition of specific host cell surface glycans. It is the viral hemagglutinin and an important target of neutralizing antibodies. In sialic acid-dependent strains, VP8* binds to host cell sialic acid, most probably a ganglioside, providing the initial contact. In some other strains, VP8* mediates the attachment to histo-blood group antigens (HBGAs) for viral entry.
Domains: Rota_VP4_MID (PF17477), VP4_helical (PF17478)

Gene Ontology:
Biological process: viral entry via permeabilization of inner membrane; permeabilization of host organelle membrane involved in viral entry into host cell; virion attachment to host cell
Cellular component: host cytoskeleton; host cell rough endoplasmic reticulum; host cell endoplasmic reticulum-Golgi intermediate compartment; viral outer capsid; host cell plasma membrane; membrane

References:
PMID 16575520, PMID 10229272, PMID 11907248